# ginsenoside 6-O-glucosyltransferase
EC 2.4.1.367
Class: Transferases > Glycosyltransferases > Hexosyltransferases
Systematic name: UDP-alpha-D-glucose:ginsenoside 6-O-glucosyltransferase
Also called: UGTPg100 (gene name)

[Reaction]
(1) UDP-alpha-D-glucose + protopanaxatriol = UDP + ginsenoside Rh1
(2) UDP-alpha-D-glucose + ginsenoside F1 = UDP + (20S)-ginsenoside Rg1

[Reactions in KEGG]
UDP-glucose + Ginsenoside F1 <=> UDP + Ginsenoside Rg1 (R12387)
UDP-glucose + Protopanaxatriol <=> UDP + Ginsenoside Rh1 (R12388)

[Substrates]
UDP-alpha-D-glucose; protopanaxatriol; ginsenoside F1

[Products]
UDP; ginsenoside Rh1; (20S)-ginsenoside Rg1

[Pathways]
Biosynthesis of various plant secondary metabolites (map00999)
Biosynthesis of secondary metabolites (map01110)

[Comment]
The enzyme, characterized from the plant Panax ginseng, glucosylates the C-6 position of protopanaxatriol and ginsenoside F1.

[Orthologs]
ginsenoside 6-O-glucosyltransferase (UGTPg100, K23524)

[History]
EC 2.4.1.367 created 2019

[References]
Wei W et al. Characterization of Panax ginseng UDP-Glycosyltransferases Catalyzing Protopanaxatriol and Biosyntheses of Bioactive Ginsenosides F1 and Rh1 in Metabolically Engineered Yeasts. Mol Plant 8:1412-24 (2015) PMID:26032089
